Organism: Mus musculus
Source: miRTarBase
Content: experimentally tested microRNA to target interactions; genes are those of the organism named

Repressed targets with strong evidence (2):
- Dsc1 (desmocollin 1): Immunohistochemistry, Luciferase reporter assay, qRT-PCR, Western blot (site AACACAAAGCAUUGUGAAGACAUACGU); PMID 22911753
- Foxd1 (forkhead box D1): Immunohistochemistry, Luciferase reporter assay, qRT-PCR, Western blot (site UUAUUUUGUACU-UACUACGUA); PMID 22911753

Weak evidence from HITS-CLIP, PMID 25083871 (2):
- Ptpn14 (protein tyrosine phosphatase, non-receptor type 14)
- Tmem161b (transmembrane protein 161B)

microRNA: mmu-miR-471-5p
